RHEA:39619: (2E,14Z,17Z,20Z,23Z,26Z,29Z)-dotriacontaheptaenoyl-CoA + NADPH + H(+) = (14Z,17Z,20Z,23Z,26Z,29Z)-dotriacontahexaenoyl-CoA + NADP(+)

Left side:
- (2E,14Z,17Z,20Z,23Z,26Z,29Z)-dotriacontaheptaenoyl-CoA [(2E,14Z,17Z,20Z,23Z,26Z,29Z)-dotriacontaheptaenoyl-CoA(4−)]: CHEBI:76504; formula C53H80N7O17P3S, charge -4; SMILES CC/C=C\C/C=C\C/C=C\C/C=C\C/C=C\C/C=C\CCCCCCCCCC/C=C/C(=O)SCCNC(=O)CCNC(=O)[C@H](O)C(C)(C)COP(=O)([O-])OP(=O)([O-])OC[C@H]1O[C@@H](n2cnc3c(N)ncnc32)[C@H](O)[C@@H]1OP(=O)([O-])[O-]
- NADPH [NADPH(4−)]: CHEBI:57783; formula C21H26N7O17P3, charge -4; SMILES NC(=O)C1=CN([C@@H]2O[C@H](COP(=O)([O-])OP(=O)([O-])OC[C@H]3O[C@@H](n4cnc5c(N)ncnc54)[C@H](OP(=O)([O-])[O-])[C@@H]3O)[C@@H](O)[C@H]2O)C=CC1
- H(+) [hydron]: CHEBI:15378; formula H, charge 1; SMILES [H+]
Right side:
- (14Z,17Z,20Z,23Z,26Z,29Z)-dotriacontahexaenoyl-CoA [(14Z,17Z,20Z,23Z,26Z,29Z)-dotriacontahexaenoyl-CoA(4−)]: CHEBI:74317; formula C53H82N7O17P3S, charge -4; SMILES CC/C=C\C/C=C\C/C=C\C/C=C\C/C=C\C/C=C\CCCCCCCCCCCCC(=O)SCCNC(=O)CCNC(=O)[C@H](O)C(C)(C)COP(=O)([O-])OP(=O)([O-])OC[C@H]1O[C@@H](n2cnc3c(N)ncnc32)[C@H](O)[C@@H]1OP(=O)([O-])[O-]
- NADP(+) [NADP(3−)]: CHEBI:58349; formula C21H25N7O17P3, charge -3; SMILES NC(=O)c1ccc[n+]([C@@H]2O[C@H](COP(=O)([O-])OP(=O)([O-])OC[C@H]3O[C@@H](n4cnc5c(N)ncnc54)[C@H](OP(=O)([O-])[O-])[C@@H]3O)[C@@H](O)[C@H]2O)c1
Reaction SMILES (left to right): CC/C=C\C/C=C\C/C=C\C/C=C\C/C=C\C/C=C\CCCCCCCCCC/C=C/C(=O)SCCNC(=O)CCNC(=O)[C@H](O)C(C)(C)COP(=O)([O-])OP(=O)([O-])OC[C@H]1O[C@@H](N2C=NC3=C2N=CN=C3N)[C@H](O)[C@@H]1OP(=O)([O-])[O-].NC(=O)C1=CN([C@@H]2O[C@H](COP(=O)([O-])OP(=O)([O-])OC[C@H]3O[C@@H](N4C=NC5=C4N=CN=C5N)[C@H](OP(=O)([O-])[O-])[C@@H]3O)[C@@H](O)[C@H]2O)C=CC1.[H+]>>CC/C=C\C/C=C\C/C=C\C/C=C\C/C=C\C/C=C\CCCCCCCCCCCCC(=O)SCCNC(=O)CCNC(=O)[C@H](O)C(C)(C)COP(=O)([O-])OP(=O)([O-])OC[C@H]1O[C@@H](N2C=NC3=C2N=CN=C3N)[C@H](O)[C@@H]1OP(=O)([O-])[O-].NC(=O)C1=CC=C[N+]([C@@H]2O[C@H](COP(=O)([O-])OP(=O)([O-])OC[C@H]3O[C@@H](N4C=NC5=C4N=CN=C5N)[C@H](OP(=O)([O-])[O-])[C@@H]3O)[C@@H](O)[C@H]2O)=C1
Status: approved, chemically balanced.

Literature: PMID:12482854
